Participants:
- 16-hydroxyhexadecanoyl-CoA [16-hydroxyhexadecanoyl-CoA(4−)]: CHEBI:84207; formula C37H62N7O18P3S, charge -4; SMILES CC(C)(COP(=O)([O-])OP(=O)([O-])OC[C@H]1O[C@@H](n2cnc3c(N)ncnc32)[C@H](O)[C@@H]1OP(=O)([O-])[O-])[C@@H](O)C(=O)NCCC(=O)NCCSC(=O)CCCCCCCCCCCCCCCO
- 2 x malonyl-CoA [malonyl-CoA(5−)]: CHEBI:57384; formula C24H33N7O19P3S, charge -5; SMILES CC(C)(COP(=O)([O-])OP(=O)([O-])OC[C@H]1O[C@@H](n2cnc3c(N)ncnc32)[C@H](O)[C@@H]1OP(=O)([O-])[O-])[C@@H](O)C(=O)NCCC(=O)NCCSC(=O)CC(=O)[O-]
- 2 x H(+) [hydron]: CHEBI:15378; formula H, charge 1; SMILES [H+]
- 4-hydroxy-6-(15-hydroxypentadecyl)-pyran-2-one: CHEBI:85477; formula C20H34O4, charge 0; SMILES O=c1cc(O)cc(CCCCCCCCCCCCCCCO)o1
- 2 x CO2 [carbon dioxide]: CHEBI:16526; formula CO2, charge 0; SMILES O=C=O
- 3 x CoA [coenzyme A(4−)]: CHEBI:57287; formula C21H32N7O16P3S, charge -4; SMILES CC(C)(COP(=O)([O-])OP(=O)([O-])OC[C@H]1O[C@@H](n2cnc3c(N)ncnc32)[C@H](O)[C@@H]1OP(=O)([O-])[O-])[C@@H](O)C(=O)NCCC(=O)NCCS
Reaction SMILES (left to right): CC(C)(COP(=O)([O-])OP(=O)([O-])OC[C@H]1O[C@@H](N2C=NC3=C2N=CN=C3N)[C@H](O)[C@@H]1OP(=O)([O-])[O-])[C@@H](O)C(=O)NCCC(=O)NCCSC(=O)CCCCCCCCCCCCCCCO.CC(C)(COP(=O)([O-])OP(=O)([O-])OC[C@H]1O[C@@H](N2C=NC3=C2N=CN=C3N)[C@H](O)[C@@H]1OP(=O)([O-])[O-])[C@@H](O)C(=O)NCCC(=O)NCCSC(=O)CC(=O)[O-].CC(C)(COP(=O)([O-])OP(=O)([O-])OC[C@H]1O[C@@H](N2C=NC3=C2N=CN=C3N)[C@H](O)[C@@H]1OP(=O)([O-])[O-])[C@@H](O)C(=O)NCCC(=O)NCCSC(=O)CC(=O)[O-].[H+].[H+]>>O=C1C=C(O)C=C(CCCCCCCCCCCCCCCO)O1.O=C=O.O=C=O.CC(C)(COP(=O)([O-])OP(=O)([O-])OC[C@H]1O[C@@H](N2C=NC3=C2N=CN=C3N)[C@H](O)[C@@H]1OP(=O)([O-])[O-])[C@@H](O)C(=O)NCCC(=O)NCCS.CC(C)(COP(=O)([O-])OP(=O)([O-])OC[C@H]1O[C@@H](N2C=NC3=C2N=CN=C3N)[C@H](O)[C@@H]1OP(=O)([O-])[O-])[C@@H](O)C(=O)NCCC(=O)NCCS.CC(C)(COP(=O)([O-])OP(=O)([O-])OC[C@H]1O[C@@H](N2C=NC3=C2N=CN=C3N)[C@H](O)[C@@H]1OP(=O)([O-])[O-])[C@@H](O)C(=O)NCCC(=O)NCCS
Status: approved, chemically balanced.

Enzymes curated in Swiss-Prot (1 proteins, 1 organisms):
- Mycobacterium tuberculosis (strain ATCC 25618 / H37Rv): pks18, Alpha-pyrone synthesis polyketide synthase-like Pks18 (P9WPF1; physiological direction left-to-right; experimental; PMID:15984864)

Literature: PMID:15984864

These participants make up RHEA:45864: 16-hydroxyhexadecanoyl-CoA + 2 malonyl-CoA + 2 H(+) = 4-hydroxy-6-(15-hydroxypentadecyl)-pyran-2-one + 2 CO2 + 3 CoA
